NFKB and JAK/STAT Signaling Pathways as Crucial Regulators of Neuroinflammation and Astrocyte Modulation in Spinal Cord Injury
NF-κB and JAK/STAT Signaling Pathways as Crucial Regulators of Neuroinflammation and Astrocyte Modulation in Spinal Cord Injury. Tatyana Ageeva, et al. Cells. 2024 Apr;13(7):581. PMC11011519, F2

In response to damage, astrocytes are characterized by the activation of inflammatory pathways, including NF-κB. This leads to increased expression of components like complement component expression (C1r, C1s, C3, and C4), contributing to synaptic damage. They also express inflammatory mediators such as IL-1β, tumour necrosis factor α (TNF-α), and IL-6. These astrocytes exhibit hyperphosphorylation and activation of the STAT pathway, typically in response to injury. Additionally, the inhibition of the anti-inflammatory phosphoinositide 3-kinases (PI3K-Akt) pathway in these cells results in decreased expression of neurotrophic factors, which contributes to synaptic loss and apoptosis.

Automatic matches of the figure's words to Homo sapiens gene names (unchecked): CLIC1, STAT3, C3
